Pathway figure: Prokaryotic pathway of glycerolipid synthesis
Paper: Mutations in the Prokaryotic Pathway Rescue the fatty acid biosynthesis1 Mutant in the Cold. Jinpeng Gao, et al. Plant Physiol. 2015 Sep;169(1):442-452. PMC4577428, Figure 6
Text mining of the figure suggests these Homo sapiens genes: NDUFAB1, TRAF3IP2, LPA

Caption: Prokaryotic pathway of glycerolipid synthesis. The normal synthetic pathway is indicated by solid arrows; the dotted line indicates the overloading of 16:0-ACP as a substitute for 18:1-ACP that occurs in the fab1 mutant. FAD4 is responsible for trans-16:1 synthesis; mutations at all the other indicated loci (in red) suppress the fab1 mutation to some degree and are described in the text. DHAP, Dihydroxyacetone phosphate; G3P, glycerol-3-phosphate; PA, phosphatidic acid; DAG, diacylglycerol; FA, fatty acid.
